Pathway figure: ZIKV selectively targets GSCs primarily through the SOX2–Integrin AvB5 axis, facilitating efficient viral entry and replication
Paper: A comprehensive review redefining viruses as therapeutic agents in cancer treatment. Anjana Jadhav, et al. Discov Oncol. 2025 Dec;16(NA). PMC12753620, F5

Caption: ZIKV selectively targets GSCs primarily through the SOX2–Integrin αvβ5 axis, facilitating efficient viral entry and replication. In addition to this targeted entry mechanism, ZIKV activates TLR3-mediated innate immune responses, suppresses the PI3K-Akt-mTOR signaling pathway, disrupts stress granule assembly, inhibits Notch and Wnt signaling pathways, modulates microRNA expression, and induces epigenetic reprogramming. Collectively, these alterations compromise the survival and stemness of GSCs, leading to their apoptosis and ultimately contributing to the suppression of GBM progression
